Reaction: NADH + (S)-2-amino-6-oxohexanoate + L-glutamate = L-saccharopine + NAD(+)
Not balanced or not checked.
Compounds:
- NADH (MNXM10; chebi:57945), C21H27N7O14P2, charge -2, SMILES NC(=O)C1=CN([C@@H]2O[C@H](COP(=O)([O-])OP(=O)([O-])OC[C@H]3O[C@@H](N4C=NC5=C4N=CN=C5N)[C@H](O)[C@@H]3O)[C@@H](O)[C@H]2O)C=CC1
- (S)-2-amino-6-oxohexanoate (MNXM1364547; chebi:58321), C6H11NO3, charge 0, SMILES [NH3+][C@@H](CCCC=O)C(=O)[O-]
- L-glutamate (MNXM741173; chebi:29985), C5H8NO4, charge -1, SMILES [NH3+][C@@H](CCC(=O)[O-])C(=O)[O-]
- L-saccharopine (MNXM735171; chebi:57951), C11H19N2O6, charge -1, SMILES [NH3+][C@@H](CCCC[NH2+][C@@H](CCC(=O)[O-])C(=O)[O-])C(=O)[O-]
- NAD(+) (MNXM8; chebi:57540), C21H26N7O14P2, charge -1, SMILES NC(=O)C1=CC=C[N+]([C@@H]2O[C@H](COP(=O)([O-])OP(=O)([O-])OC[C@H]3O[C@@H](N4C=NC5=C4N=CN=C5N)[C@H](O)[C@@H]3O)[C@@H](O)[C@H]2O)=C1

The same reaction in each source database:
- ModelSEED: NAD + Saccharopine = NADH + L-Glutamate + Allysine

Names: 1.5.1.9-RXN; reac_30; saccharopine dehydrogenase (NAD(+), L-glutamate-forming)
EC numbers: 1.5.1.9 (saccharopine dehydrogenase (NAD(+), L-glutamate-forming))
Source identifiers: ModelSEED rxn30568
MetaNetX MNXR179279
